Organism: Homo sapiens
Type: enzyme
EC: 2.3.2.27
Location: Cytoplasm
General function: Involved in protein binding
Specific function: Binds to the ubiquitin moieties of preformed conjugates and catalyzes ubiquitin chain assembly in conjunction with E1, E2, and E3
Domains: U-box (PF04564), Ufd2P_core (PF10408)

Associated metabolites
Adenosine monophosphate; Pyrophosphate; Adenosine triphosphate; Phosphate

Gene Ontology
Component: ubiquitin ligase complex; protein complex; macromolecular complex
Function: ubiquitin-ubiquitin ligase activity; small conjugating protein ligase activity; ubiquitin-protein ligase activity; acid-amino acid ligase activity; ligase activity, forming carbon-nitrogen bonds; ligase activity; binding; catalytic activity; protein binding
Process: macromolecule modification; ubiquitin-dependent protein catabolic process; modification-dependent protein catabolic process; modification-dependent macromolecule catabolic process; cellular macromolecule catabolic process; macromolecule catabolic process; catabolic process; protein modification by small protein conjugation; protein modification by small protein conjugation or removal; protein modification process; macromolecule metabolic process; metabolic process; protein ubiquitination

References
PMID 15489334, PMID 16710414, PMID 18669648, PMID 19690332, PMID 18691976, PMID 15302935, PMID 17081983, PMID 19413330, PMID 18220336, PMID 9653645, PMID 9734811, PMID 10980605, PMID 11802788

Protein: Ubiquitin conjugation factor E4 B (gene UBE4B, UniProt O95155, HMDBP09260, locus 1p36.3); also called Homozygously deleted in neuroblastoma 1, Ubiquitin fusion degradation protein 2